ZSWIM6: pathway-derived functional interactions
Reactome functional interaction network. Organism: Homo sapiens.

- ZSWIM6 is acted on by [expression control] FOS.